A compound

Properties:
- Formula: C7H9N3O2
- Exact mass: 167.0695
- Mol weight: 167.17

Reactions:
- this compound <=> 2,4,6-Triaminotoluene (R08027)
- this compound <=> 2,4-Diamino-6-hydroxylaminotoluene (R08034, EC 1.12.99.6, 1.2.7.1)
- this compound + Acetyl-CoA <=> 4-Acetamido-2-amino-6-nitrotoluene + CoA (R08036, EC 2.3.1.5)
- 2-Amino-4,6-dinitrotoluene + 3 NADH + 3 H+ <=> this compound + 3 NAD+ + 2 H2O (R08045, EC 1.7.1.-)
- 4-Amino-2,6-dinitrotoluene + 3 NADH + 3 H+ <=> this compound + 3 NAD+ + 2 H2O (R08046, EC 1.7.1.-)
- 4-Amino-2-hydroxylamino-6-nitrotoluene <=> this compound (R08049)

Pathways:
- Nitrotoluene degradation (map00633)
- Microbial metabolism in diverse environments (map01120)

Name of this compound: 2,4-Diamino-6-nitrotoluene
KEGG compound C16396

Cross-references:
- CAS: 6629-29-4
- PubChem: 47205694
- ChEBI: 19342
- J-GLOBAL: J499.320I
